PRAG1: pathway-derived functional interactions
Reactome functional interaction network. Organism: Homo sapiens.

- PRAG1 is functionally linked, without direction, to [same complex, shared input] RND2.